Relations of Homo sapiens EIF4A1 in Comparative Toxicogenomics Database, through Pathway Commons
Gene-to-gene relations here were derived automatically, often by joining two papers through a shared chemical. They need not mean that one gene acts on the other.

EIF4A1 has its expression controlled by FGF2 [PMID 37664457].
EIF4A1 has its state changed by ATOX1 [PMID 15359738, 32278528]; ATP7A [PMID 11350187, 14985339, 15359738, 15467011, 15923132, 21336677 and 5 more]; ATP7B [PMID 15359738, 16549536, 24368744, 24522273, 32278528]; CLDN3 [PMID 15359738, 23053666]; CLDN4 [PMID 15359738, 23053666]; FLOT1 [PMID 22669515, 25895662]; FLOT2 [PMID 22669515, 25895662]; MTHFR [PMID 15359738, 24583748]; OGA; SCO1 [PMID 15359738, 21563821]; SCO2 [PMID 15359738, 21563821, 23345593]; SELENBP1 [PMID 15359738, 23720494]; SLC31A1 [PMID 15359738, 25594011, 32278528]; SLC31A2 [PMID 15359738, 24522273]; SMIM1 [PMID 15359738, 23720494].
EIF4A1 is affected by (Z)-3-butylidenephthalide [PMID 23770345]; 4,4'-sulfonyldiphenol [PMID 34186270]; 6-aminonicotinamide [PMID 30821613]; Arsenic Trioxide [PMID 15894607]; Bisphenol B [PMID 34186270]; CD437 [PMID 12958071]; Copper; Glucose [PMID 30821613]; L-ascorbic acid [PMID 19197388]; Lactic Acid [PMID 30851411]; Licochalcone B [PMID 33647349]; Vincristine [PMID 23649840]; Vitamin E [PMID 19244175]; acrolein [PMID 32699268]; all-trans-retinoic acid [PMID 15894607]; aloxistatin [PMID 30821613]; alpha-pinene [PMID 32699268]; benzo[a]pyrene diol epoxide I [PMID 20018196]; bisphenol A [PMID 29275510, 30903817, 34186270, 37567409]; bisphenol F [PMID 34186270]; calcitriol [PMID 12798352]; carbamazepine [PMID 24752500]; chloropicrin [PMID 26352163]; chloroquine [PMID 30821613]; chromium(6+) [PMID 30690063].
EIF4A1 is affected by cisplatin [PMID 27392435]; cobalt dichloride [PMID 17553155]; cyclosporin A [PMID 27989131]; diclofenac [PMID 24752500]; doxorubicin [PMID 29385562, 29803840]; enzyme inhibitor [PMID 23301498]; ethyl methanesulfonate [PMID 23649840]; geldanamycin [PMID 30821613]; hydrogen peroxide [PMID 30821613]; ivermectin [PMID 32959892]; lead(0) [PMID 19921347, 28903495]; leupeptin [PMID 30821613]; menadione [PMID 20044591]; methotrexate [PMID 24449571]; methyl methanesulfonate [PMID 23649840]; nickel atom [PMID 24084258, 24768652, 25583101]; ozone [PMID 32699268, 35430440]; paclitaxel [PMID 15907983]; paracetamol [PMID 21420995, 22230336]; paraquat [PMID 30821613]; pateamine [PMID 16951406]; phorbol 13-acetate 12-myristate [PMID 31068361]; quercetin [PMID 17292933]; quizartinib [PMID 30821613]; ribonucleotide.
EIF4A1 is affected by silicon dioxide [PMID 25895662]; sodium arsenite [PMID 16951406, 17284590, 30528433]; valproic acid [PMID 21427059, 23179753]; volatile organic compound [PMID 32699268].
EIF4A1 is in a complex with RBM4.